Caption: In this model, RpoN plays a central role and may be considered a ‘hub’ to bridge nitrogen fixation and biofilm formation by activating the transcription of the pslA and nifA genes under nitrogen-deficient and carbon-sufficient conditions. RsmZ was upregulated rapidly at the early stage of biofilm formation and then downregulated remarkably during biofilm maturation, thereby acting as a potent trigger for the initiation of biofilm formation. During biofilm development, RpoS exerts a braking effect on biofilm formation by transcriptionally downregulating RsmZ expression at the mature stage; this effect is restrained by RsmA at the early stage, thereby resulting in a novel repression circuit. Additionally, RpoN likely acts as a repressor of the Gac/Rsm pathway, markedly increasing the complexity of the regulatory circuitry. Arrows and T-shaped bars indicate positive and negative regulation, respectively. Broken lines indicate direct or indirect regulations for which evidence exists but that need to be studied in further detail. The black tail arrow indicates biochemical conversion reactions. The involvement of c-di-GMP in the biosynthesis of various polysaccharides has not been demonstrated experimentally, as marked by the punctuated tail arrow. For details, refer to the text.
Paper: A regulatory network involving Rpo, Gac and Rsm for nitrogen-fixing biofilm formation by Pseudomonas stutzeri. Liguo Shang, et al. NPJ Biofilms Microbiomes. 2021;7:54. PMC8249394, F6
Pathway figure: Proposed regulatory model for the P. stutzeri RpoN/RpoS/Gac/Rsm signal transduction systems controlling nitrogen-fixing biofilm formation at multiple levels in response to the availability of nutrients
